Health to disease (HTD) network
Pathway crosstalk perturbation network modeling for identification of connectivity changes induced by diabetic neuropathy and pioglitazone. Guillermo de Anda-Jáuregui, et al. BMC Syst Biol. 2019;13:1. PMC6322225, F2

Health to disease (HTD) network. This network contains the 104 pathways that were perturbed in the transition from health to disease and the 222 crosstalk regions altered between these pathways. Communities of pathways related to similar biological functions are represented using different colors

Possible Homo sapiens genes, matched automatically to the figure's text: LAT, PTK6, TNF, NPAS2
